Relations of Homo sapiens DPYSL4 in Comparative Toxicogenomics Database, through Pathway Commons
This database curates links between chemicals and genes. Its gene-to-gene pairs are inferred by rule, often only because both genes are linked to the same chemical, so the cited papers may not show a direct effect.

DPYSL4 has its expression controlled by FGF2 [PMID 37664457]; NOG [PMID 27188386].
DPYSL4 is affected by 17beta-estradiol [PMID 31614463]; 2-methylcholine [PMID 21179406]; 4,4'-sulfonyldiphenol [PMID 27685785, 30951980]; 7,12-dimethyltetraphene [PMID 21527772]; Aflatoxin B2 alpha [PMID 30157460]; Arsenic [PMID 32525701]; Bisphenol B [PMID 34186270]; Gold [PMID 36057382]; Mercury [PMID 16823088]; Tungsten carbide [PMID 18078969]; actinomycin D [PMID 21527772]; aflatoxin B1 [PMID 20106945, 21527772, 21632981, 21641981, 27153756, 30157460]; aristolochic acid A [PMID 33212167]; atrazine [PMID 22378314]; benzo[a]pyrene [PMID 20106945, 21632981, 22316170, 27901495, 30157460]; benzo[a]pyrene diol epoxide I [PMID 20382639]; bisphenol A [PMID 31601247]; bisphenol F [PMID 34186270]; caffeic acid [PMID 19442820]; cisplatin [PMID 27392435]; clozapine [PMID 34122009]; cobalt atom [PMID 18078969]; copper(II) sulfate [PMID 19549813]; cosmetic [PMID 33325755]; cyclophosphamide [PMID 21527772].
DPYSL4 is affected by dexamethasone [PMID 25047013]; dorsomorphin [PMID 27188386]; doxorubicin [PMID 25529476, 29803840]; etoposide [PMID 21527772]; flame retardant [PMID 33325755]; fulvestrant [PMID 31601247]; iron dichloride [PMID 35984750]; methyl methanesulfonate [PMID 21527772]; methylmercury chloride [PMID 23179753, 26272509, 27188386]; paracetamol [PMID 22230336]; perfluorooctanoic acid [PMID 33325755]; phytoestrogen [PMID 33325755]; plasticiser [PMID 33325755]; quercetin [PMID 21632981]; sodium arsenite [PMID 29301061]; temozolomide [PMID 31758290]; testosterone [PMID 33359661]; thapsigargin [PMID 19442820]; toluene [PMID 26717081]; triclosan [PMID 30510588]; tunicamycin [PMID 29453283]; valproic acid [PMID 23179753, 29154799].